# Csal_1101 regulon

Organism: Chromohalobacter salexigens DSM 3043
Source: RegPrecise 3
Regulator type: Transcription factor
Size: 2 genes in 2 operons
Method: comparative genomics reconstruction; positions are relative to the first gene's start codon

Regulated operons:
- PF01810. Sites: GATTGTCAT-(1)-GTGACAATA at -108 (score 7.7); AATTGTGAG-(0)-GGTACAATC at -21 (score 7.5). Genes: PF01810 (Csal_1102): Transporter, LysE family.
- Csal_1101. Sites: GATTGTACC-(0)-CTCACAATT at -96 (score 7.5); TATTGTCAC-(1)-ATGACAATC at -10 (score 7.7). Genes: Csal_1101: Transcriptional regulator, GntR family.

Biological process: Metabolite transport
Regulator family: GntR/MocR
Regulator locus tag: Csal_1101
Regulog: Csal_1101 - Oceanospirillales/Alteromonadales
